Reaction: (R)-4'-phosphopantetheine (MNXM373) = ACP (MNXM740696) + H2O (WATER)
Not balanced or not checked.
Compounds:
- (R)-4'-phosphopantetheine (MNXM373; chebi:61723), C11H21N2O7PS, charge -2, SMILES CC(C)(COP(=O)([O-])[O-])[C@@H](O)C(=O)NCCC(=O)NCCS
- ACP (MNXM740696; seedM:cpd11493)
- H2O (WATER; mnx:WATER), H2O, charge 0, SMILES [H]O[H]

The same reaction in each source database:
- ModelSEED: H2O + ACP = Phosphopantetheine

Names: acyl carrier protein phosphodiesterase; rll_467

Source identifiers: ModelSEED rxn11197
MetaNetX MNXR136550
